RPL10A (Homo sapiens): relations recorded in Comparative Toxicogenomics Database
Pathway Commons computed the links between genes from records about chemicals. Many just mean that two genes share a chemical or a treatment in the cited papers.

RPL10A has its expression controlled by FGF2 [PMID 37664457]; INS [PMID 28628672]; NAT10 [PMID 35877022]; TP53 [PMID 15016801].
RPL10A has its state changed by AQP7 [PMID 11972053, 32406909]; AQP9 [PMID 11972053, 19341753, 32406909]; AS3MT [PMID 28537708, 32406909]; CTSL [PMID 23968587, 32406909]; GSTO1 [PMID 16930657, 32406909]; OGA; PNP [PMID 12928150, 19248796, 32406909]; SLCO1B1 [PMID 16479312, 32406909].
RPL10A is affected by (-)-epigallocatechin 3-gallate [PMID 31195006]; 2,4,6-tribromophenol [PMID 31675489]; 2,4-dibromophenyl 2,4,6-tribromophenyl ether [PMID 31675489]; 3,3',5,5'-tetrabromobisphenol A [PMID 31675489]; 3-isobutyl-1-methyl-7H-xanthine [PMID 28628672]; 4,4'-sulfonyldiphenol [PMID 34186270]; 5-fluorouracil; Arsenic Trioxide [PMID 20458559]; Bisphenol B [PMID 34186270]; CGP 52608 [PMID 28238834]; Cuprizon [PMID 34122009]; N(alpha)-methyl-L-tryptophan [PMID 31054353]; Selenium [PMID 19244175]; Vitamin E [PMID 19244175]; acrolein [PMID 32699268]; all-trans-retinoic acid [PMID 33167477]; alpha-pinene [PMID 32699268]; arsenite(3-) [PMID 32406909]; benzatropine [PMID 34122009]; benzo[a]pyrene [PMID 27901495, 33278487]; bisphenol A [PMID 25181051, 28628672, 29275510, 30903817, 34186270, 37567409]; bisphenol F [PMID 28628672]; cadmium atom [PMID 35301059]; caffeine [PMID 31195006]; chloropicrin [PMID 26352163].
RPL10A is affected by copper(II) sulfate [PMID 19549813]; decabromodiphenyl ether [PMID 31675489]; dexamethasone [PMID 28628672]; disodium selenite [PMID 18175754]; enzyme inhibitor [PMID 23301498]; ethanol [PMID 29432896]; hydralazine [PMID 17183730]; indometacin [PMID 28628672]; isobutanol [PMID 29432896]; ivermectin [PMID 32959892]; lead(0) [PMID 28903495]; ozone [PMID 32699268]; ribonucleotide; sodium arsenite [PMID 30528433]; valproic acid [PMID 17183730]; volatile organic compound [PMID 32699268].
RPL10A is in a complex with G3BP1; RORA.